guanylate cyclase 2F
KEGG ortholog K12322
Symbol: GUCY2F
EC: 4.6.1.2

Reactions catalysed
  GTP <=> 3',5'-Cyclic GMP + Diphosphate (R00434)

Pathways
  Purine metabolism (map00230)
  Metabolic pathways (map01100)
  Phototransduction (map04744)

Functional classification
  KEGG Orthology (KO) > Brite Hierarchies > Protein families: metabolism > Protein kinases
  Enzymes > 4. Lyases > 4.6  Phosphorus-oxygen lyases > 4.6.1  Phosphorus-oxygen lyases (only sub-subclass identified to date) > 4.6.1.2  guanylate cyclase
  Protein kinases > Serine/threonine kinases: Other > RGC family [OT]

Genes in model organisms
  Homo sapiens (human): GUCY2F
  Mus musculus (house mouse): Gucy2f
  Drosophila melanogaster (fruit fly): CG34357
  Rattus norvegicus (rat): Gucy2f
  Danio rerio (zebrafish): gucy2f, gc2

Cross-references
  GO: 0004383

References
  Helten A et al. Expression level and activity profile of membrane bound guanylate cyclase type 2 in rod outer segments. J Neurochem 103:1439-46 (2007) doi:10.1111/j.1471-4159.2007.04923.x
